KLF4 (KLF transcription factor 4) (part 2 of 2)
Homo sapiens, CollecTRI2

Regulator class: DNA-binding transcription factor
Content: signed links from curated resources and from text mining of abstracts (ExTRI2); counts in brackets are statements of an increase or a decrease

Repressed targets, continued:
- MAPK8: ExTRI2, NTNU Curated (0 up, 3 down); PMID 23451207, 3808448, 27872496
- ROCK1: ExTRI2; PMID 36509022
- KHDRBS1: ExTRI2; PMID 36621906
- VIM: ExTRI2, NTNU Curated (0 up, 5 down); PMID 23451207, 29587259, 27386862, 25954999, 27296948, 31432191, 31538102, 25137052
- CCNB1: ExTRI2, TRRUST, GEREDB, NTNU Curated (0 up, 10 down); PMID 14627709, 17908689
- ESR1: ExTRI2 (1 up, 2 down); PMID 19503094, 31141693
- MSC: ExTRI2, NTNU Curated (0 up, 2 down); PMID 20519630
- GJB2: ExTRI2; PMID 16628254
- XYLT1: ExTRI2 (1 up, 2 down); PMID 31973816
- ENG: ExTRI2, NTNU Curated (0 up, 2 down); PMID 15570219
- LXN: TRRUST; PMID 23364479
- KDR (kinase insert domain receptor): ExTRI2 (1 up, 1 down); PMID 24261709, 30568162
- DYRK2: ExTRI2 (0 up, 2 down); PMID 31515251
- ICAM1: ExTRI2 (1 up, 2 down); PMID 26471129, 37952156, 17209004
- TIMP1: ExTRI2 (3 up, 1 down); PMID 25954999
- LEF1: ExTRI2 (3 up, 1 down); PMID 35950640
- CEBPA: ExTRI2 (1 up, 1 down); PMID 29864940, 26408402, 34421986
- MUC2: ExTRI2 (2 up, 2 down); PMID 27277677, 21193454
- KLF11: ExTRI2 (0 up, 2 down); PMID 29375271
- PITX1: ExTRI2; PMID 30713093
- MAZ: ExTRI2; PMID 23926105
- VWF: ExTRI2 (0 up, 2 down); PMID 21122397
- CYP19A1 (cytochrome P450 family 19 subfamily A member 1): ExTRI2 (0 up, 5 down); PMID 30939050
- F3 (coagulation factor III, tissue factor): ExTRI2, NTNU Curated (0 up, 2 down); PMID 17339326
- EIF4EBP1: ExTRI2; PMID 22017667
- MMP2: ExTRI2, TRRUST (4 up, 9 down); PMID 22407433, 24281002, 29151932, 31653828, 33968038, 31602225, 30576919, 28612526 and 3 more
- HIF1A: ExTRI2 (0 up, 2 down); PMID 37762310, 35550167
- THBS1 (thrombospondin 1): ExTRI2; PMID 28970240
- DLK1: ExTRI2; PMID 34421986
- TFAP2A: ExTRI2; PMID 34421986
- ATF6: ExTRI2; PMID 37762310
- CDH5: ExTRI2, TRRUST, NTNU Curated (2 up, 1 down); PMID 20724706, 36100057, 36425528
- RARA: ExTRI2, TRRUST, DoRothEA_A (0 up, 4 down); PMID 19531492
- NOTCH1: ExTRI2, NTNU Curated (4 up, 6 down); PMID 19717984, 20442780, 25644173, 24599951, 27186392
- AATF: ExTRI2 (0 up, 2 down); PMID 27611213, 37942831
- SLC5A5: ExTRI2; PMID 28920531
- SNAI1: ExTRI2 (1 up, 4 down); PMID 21750654, 25954999, 27102441, 31830379
- TGFBR1: ExTRI2, NTNU Curated (3 up, 1 down); PMID 20375011, 31538102
- CASP3: ExTRI2 (1 up, 2 down); PMID 36621906, 19041854, 29203245
- SOX2: ExTRI2, GEREDB (3 up, 4 down); PMID 20689077, 28256619, 31284949, 30713093, 29526737, 19571885, 36661504, 37884729 and 1 more
- MYH10: NTNU Curated; PMID 18511453
- NPPA (natriuretic peptide A): ExTRI2, GEREDB, NTNU Curated (0 up, 6 down); PMID 19729022, 25100730
- PAK1: ExTRI2; PMID 25388666
- RUNX3: ExTRI2; PMID 27742396
- PPARD: ExTRI2; PMID 37152000
- ITGA2B: ExTRI2 (1 up, 1 down); PMID 33369167
- GRHL2: ExTRI2; PMID 34570823
- GSTP1: GEREDB, NTNU Curated (0 up, 2 down); PMID 12186428
- CDK4 (cyclin dependent kinase 4): ExTRI2, NTNU Curated; PMID 23884787, 21811764
- ACTA1 (actin alpha 1, skeletal muscle): ExTRI2 (3 up, 6 down); PMID 25876136, 23646205, 18511453, 26165705, 22999862, 31597574, 22241174
- CCND2: ExTRI2, NTNU Curated (1 up, 1 down); PMID 17878366, 16954505
- PPP1R13L (protein phosphatase 1 regulatory subunit 13 like): ExTRI2 (0 up, 4 down); PMID 29849786
- TGFBR2: ExTRI2 (1 up, 1 down); PMID 36252121, 31538102
- SOD1: ExTRI2, TRRUST, SIGNOR, NTNU Curated (0 up, 9 down); PMID 23370975
- NPHS1: ExTRI2, NTNU Curated (4 up, 2 down); PMID 24812666, 31306741, 31432191, 26108068
- SELE: ExTRI2, GOA, GEREDB, NTNU Curated (0 up, 7 down); PMID 17209004, 24470523, 29104011, 29203245
- RPS6KB1: ExTRI2 (0 up, 2 down); PMID 22017667, 31432191
- CRMP1 (collapsin response mediator protein 1): ExTRI2 (0 up, 2 down); PMID 37002530
- LAMA1: ExTRI2, TRRUST, NTNU Curated (3 up, 2 down); PMID 17141338, 14634001
- LDHA: ExTRI2 (0 up, 2 down); PMID 24947925
- MANEA: ExTRI2 (1 up, 2 down); PMID 31801667, 34774192
- TGFB2: ExTRI2 (0 up, 2 down); PMID 31538102
- TAL1: ExTRI2 (0 up, 2 down); PMID 38102337
- CCN2: ExTRI2 (1 up, 3 down); PMID 35131381, 27923814, 33497927
- HDC: ExTRI2, TRRUST, NTNU Curated (0 up, 15 down); PMID 14670968, 17827213, 16357063, 35052608, 32101568
- FOXO1: ExTRI2 (0 up, 2 down); PMID 27835585
- MAPK14: ExTRI2; PMID 28988130
- ITGAD (integrin subunit alpha D): NTNU Curated; PMID 15561714
- GLI1 (GLI family zinc finger 1): ExTRI2; PMID 30193838
- CDC42: ExTRI2; PMID 27184424, 32396634
- TNFSF11: ExTRI2 (1 up, 2 down); PMID 24616223, 36584722
- TNFSF4: ExTRI2 (1 up, 1 down); PMID 34385821
- KLK3: ExTRI2; PMID 33640491
- MYB: ExTRI2; PMID 38102337
- CD44: ExTRI2 (0 up, 6 down); PMID 26880805, 37206297, 24952030
- FOXA1: ExTRI2; PMID 22203039
- ATF2: ExTRI2; PMID 27872496
- LDLR (low density lipoprotein receptor): ExTRI2, NTNU Curated (0 up, 2 down); PMID 18056793
- ERRFI1: ExTRI2; PMID 35340414
- CXCL10: ExTRI2, GEREDB, NTNU Curated (0 up, 2 down); PMID 20519630
- MYOCD: ExTRI2, NTNU Curated (2 up, 19 down); PMID 15623517, 23967268, 24060351, 23702880, 23860374, 31982428, 25100730, 17704209 and 3 more
- MAP2K7: ExTRI2 (0 up, 2 down); PMID 27872496
- TP63: ExTRI2; PMID 30713093
- ODC1: ExTRI2, TRRUST, GEREDB, NTNU Curated (0 up, 14 down); PMID 12297499, 15570219
- S100A4 (S100 calcium binding protein A4): ExTRI2 (1 up, 1 down); PMID 25417726, 25892014
- NGF (nerve growth factor): ExTRI2; PMID 37301536
- MIR31: ExTRI2 (1 up, 1 down); PMID 27909734
- ACE2: ExTRI2; PMID 36425528
- ZEB1: ExTRI2 (0 up, 3 down); PMID 28849150, 27102441
- PLAC8: ExTRI2 (0 up, 3 down); PMID 29789534
- TPO: ExTRI2; PMID 28920531
- IFITM3: ExTRI2, TRRUST, NTNU Curated (1 up, 6 down); PMID 21531817, 32952601
- TCF7: ExTRI2; PMID 25644173
- AQP3: ExTRI2, GEREDB (3 up, 1 down); PMID 18469187, 32467224
- CFTR: ExTRI2 (0 up, 3 down); PMID 32630830, 32937756
- GINS4: ExTRI2 (0 up, 2 down); PMID 32012389
- ELK3: ExTRI2 (0 up, 2 down); PMID 25351511
- APLN: ExTRI2 (0 up, 4 down); PMID 31829402, 31687083
- MGARP: ExTRI2 (0 up, 2 down); PMID 24672757
- CCND1: ExTRI2, HTRI, TRRUST, NTNU Curated, DoRothEA_A (6 up, 28 down); PMID 10908361, 21132436, 21224073, 19737957, 23861801, 23884787, 11005769, 18314491 and 13 more
- FN1: ExTRI2 (2 up, 5 down); PMID 26097551, 34516901, 36465134, 31538102, 25882815, 23372771, 37128911
- MMP9: ExTRI2 (3 up, 4 down); PMID 31602225, 26197891, 23317647, 28612526
- PPARG: ExTRI2 (1 up, 2 down); PMID 34421986, 29864940, 37488670, 34612537
- HDAC9: ExTRI2; PMID 23926105
- SNAI2: ExTRI2, NTNU Curated (0 up, 15 down); PMID 22203039, 22937066, 27123593, 3861553, 27102441, 27296948, 31538102, 36289744
- CCL2: ExTRI2, GOA, NTNU Curated (1 up, 3 down); PMID 22267480, 20946687, 25882815, 30576919, 34706869
- RUNX2: ExTRI2 (3 up, 3 down); PMID 35666058, 31628194, 22999862, 34891002
- BIRC5: ExTRI2, HTRI, TRRUST, NTNU Curated, DoRothEA_A (1 up, 3 down); PMID 19361279, 35131381
- ALPP: ExTRI2 (1 up, 1 down); PMID 22999862, 21689550
- MAP1LC3A: ExTRI2 (1 up, 1 down); PMID 36621906, 37431852
- MSI2: ExTRI2 (0 up, 4 down); PMID 27449499, 35580385
- STAR: ExTRI2, NTNU Curated (0 up, 2 down); PMID 18056793
- BCL11B: ExTRI2 (0 up, 2 down); PMID 25644173, 27161321
- KLF2: ExTRI2 (0 up, 3 down); PMID 36425528, 34421986
- KRT17: ExTRI2 (3 up, 1 down); PMID 33236603
- TWIST1: ExTRI2 (1 up, 2 down); PMID 27519276, 27296948, 25137052
- VDR: ExTRI2, TRRUST, NTNU Curated, DoRothEA_A (0 up, 2 down); PMID 22677193
- CAV1: ExTRI2 (0 up, 4 down); PMID 29587259
- KRT16: ExTRI2; PMID 32467224
- SPARC: ExTRI2 (0 up, 4 down); PMID 24474275, 20215880
- PRDM1: ExTRI2 (0 up, 2 down); PMID 28097234
- CXCL8: ExTRI2 (0 up, 6 down); PMID 34038586, 25756955
- ALB: ExTRI2; PMID 31432191
- CDKN2B: ExTRI2, Pavlidis2021 (2 up, 1 down); PMID 21746878, 37490341
- PPP1R14A: ExTRI2; PMID 30936247
- DVL1: ExTRI2; PMID 29158503
- GATA3: ExTRI2 (1 up, 1 down); PMID 25644173, 30097516
- CA9: ExTRI2; PMID 35550167
- AGTR1: ExTRI2, NTNU Curated (2 up, 3 down); PMID 22282354
- KLF5: ExTRI2 (1 up, 1 down); PMID 29864940, 20347813, 26451280
- TIMP2 (TIMP metallopeptidase inhibitor 2): ExTRI2 (3 up, 1 down); PMID 25954999
- PIK3CD: ExTRI2; PMID 35418181
- DLL4: ExTRI2 (0 up, 2 down); PMID 30607695
- SP1: ExTRI2; PMID 37942831
- BMP2: ExTRI2; PMID 22999862
- CYP11A1: ExTRI2, NTNU Curated (0 up, 2 down); PMID 18056793
- MTOR: ExTRI2 (2 up, 6 down); PMID 36621906, 25944097, 31432191, 31581134, 22017667
- ERN1 (endoplasmic reticulum to nucleus signaling 1): ExTRI2; PMID 37762310
- MYH9: ExTRI2; PMID 32685020
- CXCR4: ExTRI2; PMID 25644173
- ID3: ExTRI2, GEREDB, NTNU Curated (0 up, 4 down); PMID 19618124, 12087069
- SOCS1: ExTRI2 (0 up, 2 down); PMID 20644166
- MTF2: ExTRI2, NTNU Curated (1 up, 1 down); PMID 18831784
- CXCL3: ExTRI2 (1 up, 1 down); PMID 26837267
- CCNE1: ExTRI2, GEREDB, NTNU Curated (0 up, 3 down); PMID 15806166, 31462142
- GDF15: ExTRI2, TRRUST, NTNU Curated (5 up, 2 down); PMID 22750490, 20385121, 37937607
- BTK: ExTRI2; PMID 35151924
- IFNB1 (interferon beta 1): ExTRI2, CytReg (1 up, 3 down); PMID 25531393
- CD86: ExTRI2, GEREDB, NTNU Curated (1 up, 2 down); PMID 20519630, 29926320, 35748767
- CYP1A1: TRRUST, GEREDB, NTNU Curated (0 up, 4 down); PMID 9651398
- BAX: ExTRI2 (4 up, 3 down); PMID 29203245, 20401760, 26420673, 23162646, 17016435, 25015774, 22985515
- EPHA2: ExTRI2; PMID 37984301
- SRF: ExTRI2; PMID 19168719
- VCAM1: ExTRI2, GOA, GEREDB, NTNU Curated (0 up, 13 down); PMID 17209004, 24470523, 26471129, 29104011, 17339326, 30576919, 36425528
- MMP13: ExTRI2 (4 up, 1 down); PMID 32556726, 29997611, 34891002
- TAGLN: ExTRI2, TRRUST, NTNU Curated (4 up, 6 down); PMID 19486889, 18511453, 21252119, 10954723, 17659301, 22811558
- CDH2: ExTRI2, NTNU Curated (0 up, 3 down); PMID 23451207, 31602225, 31538102
- RYBP (RING1 and YY1 binding protein): ExTRI2 (0 up, 2 down); PMID 28028181
- HNF4A: ExTRI2 (0 up, 2 down); PMID 12387883, 21880738
- CCL17: ExTRI2 (1 up, 1 down); PMID 38014489
- FOXM1: ExTRI2, NTNU Curated (0 up, 5 down); PMID 23598278, 22155367
- BCL2L11 (BCL2 like 11): ExTRI2; PMID 29203245
- FGF3 (fibroblast growth factor 3): ExTRI2 (1 up, 2 down); PMID 35996584
- CCL22: ExTRI2 (1 up, 1 down); PMID 38014489
- PODXL: ExTRI2 (1 up, 1 down); PMID 29748877, 26886504
- PAX6: ExTRI2; PMID 26226504
- TNC: ExTRI2; PMID 23372771
- FGF21: ExTRI2 (0 up, 2 down); PMID 35293599
- ACTA2: ExTRI2, NTNU Curated (2 up, 7 down); PMID 16858008, 22241174, 23646205, 18511453, 36425528, 28699690, 25892014, 31078262
- THY1: ExTRI2 (0 up, 2 down); PMID 22619682
- SERPINE1: ExTRI2, GEREDB, NTNU Curated (2 up, 8 down); PMID 16169848, 26839446, 26232617, 21122397
- CDKN2A: ExTRI2 (4 up, 2 down); PMID 30786277, 37490341, 35506324
- CTNNB1: ExTRI2, NTNU Curated (2 up, 9 down); PMID 23451207, 22407433, 12387883, 35219646, 21880738, 17671182, 27519276, 28549095
- TSHR: ExTRI2; PMID 28920531

Targets with no sign in the literature, given a positive sign by the database's default rules (70):
- IL7R (interleukin 7 receptor): ExTRI2; PMID 22105482
- XIST (X inactive specific transcript): ExTRI2; PMID 21085182
- GCLC (glutamate-cysteine ligase catalytic subunit): ExTRI2; PMID 21833590
- CCR1 (C-C motif chemokine receptor 1): ExTRI2; PMID 35592698
- DPYSL2 (dihydropyrimidinase like 2): ExTRI2; PMID 33219287
- MIR182 (microRNA 182): ExTRI2; PMID 28412746
- DCLK1 (doublecortin like kinase 1): ExTRI2; PMID 22384261
- MAPK1 (mitogen-activated protein kinase 1): ExTRI2; PMID 37186336
- RAB26 (RAB26, member RAS oncogene family): ExTRI2; PMID 37431852
- PTBP1 (polypyrimidine tract binding protein 1): ExTRI2; PMID 28380435
- CD28 (CD28 molecule): ExTRI2; PMID 29926320
- TSC22D3 (TSC22 domain family member 3): ExTRI2; PMID 26001834
- RAB39A (RAB39A, member RAS oncogene family): ExTRI2; PMID 29515775
- MEG3 (maternally expressed 3): NTNU Curated; PMID 23272148
- CCNA2 (cyclin A2): ExTRI2; PMID 34864392
- ACTN1 (actinin alpha 1): ExTRI2; PMID 27386862
- MIR134 (microRNA 134): ExTRI2; PMID 24440911
- KRT1 (keratin 1): ExTRI2; PMID 19197145
- TSC2 (TSC complex subunit 2): ExTRI2; PMID 30240435
- DUSP5 (dual specificity phosphatase 5): ExTRI2; PMID 35999210
- CORO1A (coronin 1A): ExTRI2; PMID 28167653
- MIR200C (microRNA 200c): ExTRI2; PMID 25791170
- MAPK7 (mitogen-activated protein kinase 7): GEREDB; PMID 20551324
- ID1 (inhibitor of DNA binding 1): ExTRI2; PMID 22105482
- VEGFC (vascular endothelial growth factor C): ExTRI2; PMID 28167653
- TNFRSF4 (TNF receptor superfamily member 4): ExTRI2; PMID 29926320
- SPRR2A (small proline rich protein 2A): ExTRI2, GEREDB; PMID 14647409
- MIF (macrophage migration inhibitory factor): ExTRI2; PMID 25882815
- SPIB (Spi-B transcription factor): ExTRI2; PMID 22105482
- SMAD5 (SMAD family member 5): ExTRI2; PMID 35999210
- HBG1 (hemoglobin subunit gamma 1): ExTRI2; PMID 21539536
- IRS2 (insulin receptor substrate 2): ExTRI2; PMID 30240435
- IKBKE (inhibitor of nuclear factor kappa B kinase subunit epsilon): ExTRI2; PMID 24361962
- CIITA (class II major histocompatibility complex transactivator): NTNU Curated; PMID 23733190
- ZFP36 (ZFP36 zinc finger CCCH-type): ExTRI2; PMID 26001834
- GKN1 (gastrokine 1): ExTRI2; PMID 28910443
- MPZL3 (myelin protein zero like 3): ExTRI2; PMID 26609959
- NOS1 (nitric oxide synthase 1): ExTRI2; PMID 32823226
- IL33R (interleukin 33 receptor): ExTRI2; PMID 37206297
- CTLA4 (cytotoxic T-lymphocyte associated protein 4): ExTRI2; PMID 29926320
- HSPA1A (heat shock protein family A (Hsp70) member 1A): ExTRI2, NTNU Curated; PMID 18379898
- UMOD (uromodulin): ExTRI2; PMID 24594405
- LETMD1 (LETM1 domain containing 1): ExTRI2; PMID 37769890
- POT1 (protection of telomeres 1): ExTRI2; PMID 27386862
- MIR153-1 (microRNA 153-1): ExTRI2; PMID 31576172
- HMOX1 (heme oxygenase 1): ExTRI2; PMID 30619356
- NDRG1 (N-myc downstream regulated 1): ExTRI2; PMID 37356737
- HDAC3 (histone deacetylase 3): ExTRI2; PMID 23926105
- MAP3K10 (mitogen-activated protein kinase kinase kinase 10): ExTRI2; PMID 37186336
- TCHHL1 (trichohyalin like 1): ExTRI2; PMID 27386862
- MIR145 (microRNA 145): ExTRI2; PMID 29127880
- FGFR3 (fibroblast growth factor receptor 3): ExTRI2; PMID 28167653
- INSR (insulin receptor): ExTRI2; PMID 33437372
- AKT1 (AKT serine/threonine kinase 1): ExTRI2; PMID 37186336
- SPRR1A (small proline rich protein 1A): ExTRI2, GEREDB; PMID 14647409
- CD274 (CD274 molecule): ExTRI2; PMID 29926320, 37206297
- ATP2A3 (ATPase sarcoplasmic/endoplasmic reticulum Ca2+ transporting 3): ExTRI2; PMID 27433831
- MMP14 (matrix metallopeptidase 14): ExTRI2; PMID 24573354
- MIR27A (microRNA 27a): ExTRI2; PMID 32502201
- BRCA1 (BRCA1 DNA repair associated): ExTRI2; PMID 33231937
- GPRC5A (G protein-coupled receptor class C group 5 member A): ExTRI2; PMID 35027543
- MIR144 (microRNA 144): ExTRI2; PMID 33308377
- BCL11A (BCL11 transcription factor A): ExTRI2; PMID 22105482
- RIF1 (replication timing regulatory factor 1): ExTRI2; PMID 37633048
- ITIH3 (inter-alpha-trypsin inhibitor heavy chain 3): ExTRI2, NTNU Curated; PMID 14557073
- DTX1 (deltex E3 ubiquitin ligase 1): ExTRI2; PMID 22105482
- CD80 (CD80 molecule): ExTRI2; PMID 29926320
- TEK (TEK receptor tyrosine kinase): ExTRI2; PMID 24470523
- BAK1 (BCL2 antagonist/killer 1): ExTRI2; PMID 20519630
- CD40 (CD40 molecule): ExTRI2; PMID 29926320
